# MMP3
Type: protein
Organism: Homo sapiens
Identifier: P08254
Protein name: Stromelysin-1

Targets:
- MMP3 up-regulates ECM_disassembly (phenotype) (indirect). PMID 17318226
- MMP3 down-regulates ECM (stimulus) (indirect). PMID 17318226
- MMP3 up-regulates HBEGF by cleavage. PMID 11043579
- MMP3 up-regulates the activity of SPP1 by cleavage. PMID 25545242
- MMP3 destabilizes ACAN by cleavage at Asn360. PMID 9202061
- MMP3 destabilizes DCN by cleavage at Ser240. PMID 9148753
- MMP3 destabilizes HAPLN1 by cleavage at His31. PMID 7694569